Curated chemical-gene interactions, Comparative Toxicogenomics Database
Organism: Homo sapiens

Effects on cell and tissue processes:
- [biochanin A results in increased estrogen catabolic process] which results in increased chemical synthesis of the compound, in MCF-7 Cells (PMID 28985473)
- [daidzein results in increased estrogen catabolic process] which results in increased chemical synthesis of the compound, in MCF-7 Cells (PMID 28985473)
- [formononetin results in increased estrogen catabolic process] which results in increased chemical synthesis of the compound, in MCF-7 Cells (PMID 28985473)
- [Genistein results in increased estrogen catabolic process] which results in increased chemical synthesis of the compound, in MCF-7 Cells (PMID 28985473)
- [Plant Extracts results in increased estrogen catabolic process] which results in increased chemical synthesis of the compound, in MCF-7 Cells (PMID 28985473)
- [[Tetrachlorodibenzodioxin co-treated with Estradiol] affects estrogen metabolic process] which results in increased abundance of the compound, in MCF-7 Cells (PMID 32986415)

Compound: 4-hydroxyestrone-4-methyl ether (MeSH C035538)
